# hsa-miR-6721-5p

Organism: Homo sapiens
Source: miRTarBase
Content: experimentally tested microRNA to target interactions; genes are those of the organism named

Weak evidence from HITS-CLIP, PMID 19536157 (10):
CCDC106, CDCA4, CDH5, FAM13A, FZD2, LINC02897, PSMF1, PXDC1, STUM, TMEM11

Weak evidence from HITS-CLIP, PMID 22927820 (1):
PKD1

Weak evidence from HITS-CLIP, PMID 23313552 (9):
COX18, CEP104, DCUN1D5, TMPRSS12, WDR73, ALPI, MYADM, FOLR1, CRIPT

Weak evidence from HITS-CLIP, PMID 23706177 (1):
ABCA2

Weak evidence from HITS-CLIP, PMID 23824327 (11):
- C6orf132 (chromosome 6 open reading frame 132)
- CYP2W1 (cytochrome P450 family 2 subfamily W member 1)
- DNAJC6 (DnaJ heat shock protein family (Hsp40) member C6)
- DNAL1 (dynein axonemal light chain 1)
- DSEL (dermatan sulfate epimerase like)
- EVC2 (EvC ciliary complex subunit 2)
- IQSEC1 (IQ motif and Sec7 domain ArfGEF 1)
- LRPAP1 (LDL receptor related protein associated protein 1)
- OTUD7B (OTU deubiquitinase 7B)
- S1PR2 (sphingosine-1-phosphate receptor 2)
- WNT16 (Wnt family member 16)

Weak evidence from HITS-CLIP, PMID 24906430 (1):
HS6ST3

Weak evidence from HITS-CLIP, PMID 27418678 (1):
FXYD6

Weak evidence from HITS-CLIP, PMID 28735896 (2):
FURIN PATZ1

Weak evidence from PAR-CLIP, PMID 20371350 (6):
- BCL2L12 (BCL2 like 12)
- CC2D1B (coiled-coil and C2 domain containing 1B)
- FSCN1 (fascin actin-bundling protein 1)
- HNRNPL (heterogeneous nuclear ribonucleoprotein L)
- SMAD5 (SMAD family member 5)
- TMCC1 (transmembrane and coiled-coil domain family 1)

Weak evidence from PAR-CLIP, PMID 21572407 (5):
- HOXD13 (homeobox D13)
- PIK3R1 (phosphoinositide-3-kinase regulatory subunit 1)
- NPY4R (neuropeptide Y receptor Y4)
- CENPN (centromere protein N)
- ZNF417 (zinc finger protein 417)

Weak evidence from PAR-CLIP, PMID 22012620 (8):
- CCSAP (centriole, cilia and spindle associated protein)
- CERT1 (ceramide transporter 1)
- CRIPTO3 (cripto, EGF-CFC family member 3)
- DPY19L3 (dpy-19 like C-mannosyltransferase 3)
- PUM2 (pumilio RNA binding family member 2)
- RUNX1 (RUNX family transcription factor 1)
- TPR (translocated promoter region, nuclear basket protein)
- UNC119B (unc-119 lipid binding chaperone B)

Weak evidence from PAR-CLIP, PMID 22100165 (1):
TPD52

Weak evidence from PAR-CLIP, PMID 22291592 (2):
DCTN5, TMEM237

Weak evidence from PAR-CLIP, PMID 23446348 (9):
FBXO41 EVX1 XBP1P1 SYTL3 ZFAND4 RTL8A TOMM5 RRP7A PABPN1

Weak evidence from PAR-CLIP, PMID 23592263 (81):
ADISSP ADO ARMH3 ATP6V0A2 ATXN7L3 B4GALNT4 BCL7B BICRAL BRSK2 CACNA2D2 CALR CAMK2A CARM1 CASKIN1 CBX5 CDC42SE1 CELF1 CPLX1 DLGAP4 EIF5AL1 ENG GFER GJB1 GPR20 GXYLT2
HAAO HECTD3 HIVEP3 HOXC4 ID3 KIAA1614 KRT80 LCLAT1 LY6E MBD4 MEX3A MIDN MKNK2 MLLT1 MRPL34 MTHFSD PACSIN1 PAX2 PCCB PGAM4 PHF12 PIN1 PLA2G2F POU3F1 PPM1L
PPP1R14A PSMD3 REEP5 REPIN1 RESF1 RGMB RPL13A RPS24 SESN2 SIX5 SLC25A34 SLC29A1 SNRPD3 SPRED1 SREBF2 SRSF3 SSTR1 STMP1 SYT7 TMEM109 TMPRSS5 TNRC6B TXLNA TXNIP U2AF2
UPK2 WAC ZBTB34 ZC3H12B ZMAT5 ZNF444

Weak evidence from PAR-CLIP, PMID 24398324 (1):
- GIGYF1 (GRB10 interacting GYF protein 1)

Weak evidence from PAR-CLIP, PMID 26701625 (79):
- ACACA (acetyl-CoA carboxylase alpha)
- ADM2 (adrenomedullin 2)
- AHDC1 (AT-hook DNA binding motif containing 1)
- AMH (anti-Mullerian hormone)
- ARL4C (ARF like GTPase 4C)
- BCL2L1 (BCL2 like 1)
- BSN (bassoon presynaptic cytomatrix protein)
- CALM3 (calmodulin 3)
- CAPN5 (calpain 5)
- CBX6 (chromobox 6)
- CDKN1A (cyclin dependent kinase inhibitor 1A)
- CHCHD10 (coiled-coil-helix-coiled-coil-helix domain containing 10)
- COL18A1 (collagen type XVIII alpha 1 chain)
- CRCP (CGRP receptor component)
- DDX11 (DEAD/H-box helicase 11)
- ELFN2 (extracellular leucine rich repeat and fibronectin type III domain containing 2)
- EPHA2 (EPH receptor A2)
- FAM53C (family with sequence similarity 53 member C)
- FGF19 (fibroblast growth factor 19)
- FKBP8 (FKBP prolyl isomerase 8)
- FZD7 (frizzled class receptor 7)
- GAN (gigaxonin)
- GDF15 (growth differentiation factor 15)
- GPR107 (G protein-coupled receptor 107)
- HCN2 (hyperpolarization activated cyclic nucleotide gated potassium and sodium channel 2)
- HMGA1 (high mobility group AT-hook 1)
- HMGN2 (high mobility group nucleosomal binding domain 2)
- IFITM3 (interferon induced transmembrane protein 3)
- IP6K1 (inositol hexakisphosphate kinase 1)
- ITM2C (integral membrane protein 2C)
- LARP1 (La ribonucleoprotein 1, translational regulator)
- LASP1 (LIM and SH3 protein 1)
- LMNB2 (lamin B2)
- LUZP1 (leucine zipper protein 1)
- MAFK (MAF bZIP transcription factor K)
- MAP4 (microtubule associated protein 4)
- MID1IP1 (MID1 interacting protein 1)
- MLF2 (myeloid leukemia factor 2)
- NACC2 (NACC family member 2)
- NFE2L1 (NFE2 like bZIP transcription factor 1)
- NFIC (nuclear factor I C)
- NPLOC4 (NPL4 homolog, ubiquitin recognition factor)
- NPTXR (neuronal pentraxin receptor)
- NR6A1 (nuclear receptor subfamily 6 group A member 1)
- NUMA1 (nuclear mitotic apparatus protein 1)
- NUMBL (NUMB like endocytic adaptor protein)
- PDE4A (phosphodiesterase 4A)
- PEA15 (proliferation and apoptosis adaptor protein 15)
- PEX26 (peroxisomal biogenesis factor 26)
- PGAM1 (phosphoglycerate mutase 1)
- PLAGL2 (PLAG1 like zinc finger 2)
- PLEKHG5 (pleckstrin homology and RhoGEF domain containing G5)
- POLR2F (RNA polymerase II, I and III subunit F)
- PTMS (parathymosin)
- PTPRJ (protein tyrosine phosphatase receptor type J)
- RAB2A (RAB2A, member RAS oncogene family)
- RALY (RALY heterogeneous nuclear ribonucleoprotein)
- RANGAP1 (Ran GTPase activating protein 1)
- RBMS2 (RNA binding motif single stranded interacting protein 2)
- RPAP1 (RNA polymerase II associated protein 1)
- S100A16 (S100 calcium binding protein A16)
- SARS1 (seryl-tRNA synthetase 1)
- SBNO1 (strawberry notch homolog 1)
- SFN (stratifin)
- SLC25A22 (solute carrier family 25 member 22)
- SLC7A5 (solute carrier family 7 member 5)
- SOWAHC (sosondowah ankyrin repeat domain family member C)
- STIP1 (stress induced phosphoprotein 1)
- THY1 (Thy-1 cell surface antigen)
- TIMM50 (translocase of inner mitochondrial membrane 50)
- TM9SF4 (transmembrane 9 superfamily member 4)
- TRAF7 (TNF receptor associated factor 7)
- TRMT5 (tRNA methyltransferase 5)
- TRPV2 (transient receptor potential cation channel subfamily V member 2)
- UBL5 (ubiquitin like 5)
- WASF2 (WASP family member 2)
- WDR82 (WD repeat domain 82)
- ZC3H7B (zinc finger CCCH-type containing 7B)
- ZFP36 (ZFP36 zinc finger CCCH-type)

Weak evidence from PAR-CLIP, PMID 27292025 (8):
- ABCG4 (ATP binding cassette subfamily G member 4)
- ADGRL1 (adhesion G protein-coupled receptor L1)
- CTDSP2 (CTD small phosphatase 2)
- FAM151B (family with sequence similarity 151 member B)
- FUT1 (fucosyltransferase 1 (H blood group))
- IMP4 (IMP U3 small nucleolar ribonucleoprotein 4)
- MFGE8 (milk fat globule EGF and factor V/VIII domain containing)
- MNT (MAX network transcriptional repressor)
